Synthesis, De Novo Fatty Acid (FA)
Key event 89, AOP-Wiki

Level of organisation: Cellular
Cell type: hepatocyte
Component: process fatty acid biosynthetic process (GO:0006633), object fatty acid (CHEBI:35366), action increased
Upstream events: Activation, SCD-1; Activation, ChREBP; Activation, SREBP-1c; Activation, FAS; Increased, Expression of LXR activated genes
Downstream events: Accumulation, Triglyceride
Taxa (evidence): Vertebrates (high)
Life stages: Adult (high), Juvenile (moderate)
Sex: Unspecific (high)

Part of:
- LXR activation leading to hepatic steatosis (AOP 34, as key event)
- Liver X Receptor (LXR) activation leads to liver steatosis (AOP 518, as key event)

How it works:
A number of pathways and a great number of enzymes like GK, L-PK, ACC, FAS and SCD-1 are involved in the de novo FA synthesis [1]. As it is already discussed above these enzymes are induced by LXR agonists (FAS, SCD1), the SREBP-1c (GK, ACC, FAS) and the ChREBP (L-PK, ACC, FAS) leading to enhancement of the de novo FA synthesis.
Figure 1. Metabolic pathway for de novo FA synthesis and TG formation [1]
As proposed from Diraison et al 1997 the de novo FA synthesis contributes maximum 5% to the synthesis of FA and TG under normal conditions. Conditions associated with high rates of lipogenesis, such as low fat - high carbohydrate (LF/HC) diet, hyperglycemia, and hyperinsulinemia are associated with a shift in cellular metabolism from lipid oxidation to TG esterification, thereby increasing the availability of TGs derived from VLDL synthesis and secretion.

How it is measured or detected:
Increases in fatty acid synthesis are generally measured by increases in triglycerides, fatty acids, cholesterols, and similar compounds in cells. In addition, assessment is generally made for cellular components such as mitochondria and/or gene expression increases with genes associated with synthesis, to associate the increase in fatty acid compounds with synthesis rather than other pathways (ex. influx).
Concentrations of triglycerides, cholesterols, fatty acids, and related compounds are measured biochemically to assess levels in control versus potentially affected individuals; common techniques include high throughput enzymatic analyses, analytical ultracentrifuging, gradient gel electrophoresis, Nuclear Magnetic Resonance, lipidomics, and other direct assessment techniques (Schaefer et al. 2016; Yang and Han 2016). Analysis is often performed to look at gene expression levels to see which pathway(s) have increased expression levels, to attribute plausibility to changes in influx, eflux, synthesis, and/or breakdown pathways (Nguyen et al. 2008; Mellor et al. 2016, Aguayo-Orozco et al. 2018). Assessment of cellular components including mitochondria and membrane integrity can also be used as evidence of alteration of normal function within cells.

Taxonomic applicability:
Life Stage: Older individuals are more likely to manifest this adverse outcome pathway (adults > juveniles) due to accumulation of triglycerides.
Sex: Applies to both males and females.
Taxonomic: Appears to be present broadly in vertebrates, with most representative studies in mammals (humans, lab mice, lab rats).

References:
- ↑ 1.0 1.1 Postic & Girard 2008 - Postic C., Girard J., Contribution of de novo fatty acid synthesis to hepatic steatosis and
insulin resistance: lessons from genetically engineered mice, J. Clin. Invest. 118 (No 3),
829–838, 2008
- Diraison et al 1997 - Diraison F., et al, Role of human liver lipogenesis and re-esterification in triglycerides
secretion and in FFA re-esterification. Am J Physiol., 274 (2 Pt 1), E321-327, 1998
Aguayo-Orozco, A.A., Bois, F.Y., Brunak, S., and Taboureau, O. 2018. Analysis of Time-Series Gene Expression Data to Explore Mechanisms of Chemical-Induced Hepatic Steatosis Toxicity. Frontiers in Genetics 9(Article 396): 1-15.
Mellor, C.L., Steinmetz, F.P., and Cronin, T.D. 2016. The identification of nuclear receptors associated with hepatic steatosis to develop and extend adverse outcome pathways. Critical Reviews in Toxicology, 46(2): 138-152.
Nguyen, P., Leray, V., Diez, M., Serisier, S., Le Bloc’h, J., Siliart, B., and Dumon, H. 2008. Liver lipid metabolism. Journal of Animal Physiology and Animal Nutrition 92: 272–283.
Schaefer EJ, Tsunoda F, Diffenderfer M, Polisecki, E., Thai, N., and Astalos, B. The Measurement of Lipids, Lipoproteins, Apolipoproteins, Fatty Acids, and Sterols, and Next Generation Sequencing for the Diagnosis and Treatment of Lipid Disorders. [Updated 2016 Mar 29]. In: Feingold KR, Anawalt B, Blackman MR, et al., editors. Endotext [Internet]. South Dartmouth (MA): MDText.com, Inc.; 2000-. Available from: https://www.ncbi.nlm.nih.gov/books/NBK355892/
Yang, K. and Han, X. 2016. Lipidomics: Techniques, applications, and outcomes related to biomedical sciences. Trends in Biochemical Sciences 2016 November ; 41(11): 954–969.
NOTE: Italics symbolize edits from John Frisch